D-galactarate degradation II (MetaCyc pathway)

3 reactions in ModelSEED biochemistry, ordered through shared intermediates.

1. D-Mucic acid => H2O + 5-Dehydro-4-deoxy-D-glucarate
  galactarate hydro-lyase (5-dehydro-4-deoxy-D-glucarate-forming), rxn03887; EC 4.2.1.42; dG'0 -8.6 +/- 0.3 kcal/mol (eQuilibrator)
2. H+ + 5-Dehydro-4-deoxy-D-glucarate => H2O + CO2 + 2,5-Dioxopentanoate
  5-Dehydro-4-deoxy-D-glucarate hydro-lyase (decarboxylating), rxn01634; EC 4.2.1.41; dG'0 -12.3 +/- 1.3 kcal/mol (Group contribution)
3. H2O + NADP + 2,5-Dioxopentanoate => NADPH + 2-Oxoglutarate + 2 H+
  2,5-dioxopentanoate:NADP+ 5-oxidoreductase, rxn00196; EC 1.2.1.26, 1.2.1.3; dG'0 -9.2 +/- 0.6 kcal/mol (eQuilibrator)

Classes: D-Galactarate Degradation; Sugar Acid Degradation; Sugar Derivative Degradation; Carboxylate Degradation; Secondary Metabolite Degradation; Degradation/Utilization/Assimilation

Contained in: superpathway of microbial D-galacturonate and D-glucuronate degradation